Transferred to 3.4.22.6
EC 3.4.4.11
Class: Hydrolases > Acting on peptide bonds (peptidases) > Peptidyl peptide hydrolases (deleted sub-subclass)

## Comment
* Transferred entry: chymopapain. Now EC 3.4.22.6, chymopapain

## History
* EC 3.4.4.11 created 1961, deleted 1972
